N-methyl-D-dopa + O2 = (3R)-7,8-dihydroxy-1,2,3,4-tetrahydroisoquinoline-3-carboxylate + H2O2
Rhea reaction RHEA:66792

Left side:
- N-methyl-D-dopa [N-methyl-D-dopa zwitterion]: CHEBI:167491; formula C10H13NO4, charge 0; SMILES C[NH2+][C@H](Cc1ccc(O)c(O)c1)C(=O)[O-]
- O2 [dioxygen]: CHEBI:15379; formula O2, charge 0; SMILES O=O
Right side:
- (3R)-7,8-dihydroxy-1,2,3,4-tetrahydroisoquinoline-3-carboxylate: CHEBI:167493; formula C10H11NO4, charge 0; SMILES O=C([O-])[C@H]1Cc2ccc(O)c(O)c2C[NH2+]1
- H2O2 [hydrogen peroxide]: CHEBI:16240; formula H2O2, charge 0; SMILES OO
Reaction SMILES (left to right): C[NH2+][C@H](CC1=CC=C(O)C(O)=C1)C(=O)[O-].O=O>>[H][C@]1(C(=O)[O-])CC2=CC=C(O)C(O)=C2C[NH2+]1.[H]OO[H]
Status: approved, chemically balanced.

Enzymes curated in Swiss-Prot (1 proteins, 1 organisms):
- Aspergillus fumigatus (strain ATCC MYA-4609 / CBS 101355 / FGSC A1100 / Af293) (Neosartorya fumigata): fsqB, Amino acid oxidase fsqB (Q4WD43; physiological direction left-to-right; experimental; PMID:30194285)

Literature: PMID:30194285, PMID:27065235
